MNXR163030: reaction in the MetaNetX namespace

Reaction: D-glucose (MNXM1364061) + D-glucopyranose 1-phosphate (MNXM1364212) = alpha,alpha-trehalose (MNXM1364185) + phosphate (MNXM9)
Mass and charge balanced.
Compounds:
- D-glucose (MNXM1364061; chebi:4167), C6H12O6, charge 0, SMILES OC[C@H]1OC(O)[C@H](O)[C@@H](O)[C@@H]1O
- D-glucopyranose 1-phosphate (MNXM1364212; chebi:57629), C6H11O9P, charge -2, SMILES O=P([O-])([O-])OC1O[C@H](CO)[C@@H](O)[C@H](O)[C@H]1O
- alpha,alpha-trehalose (MNXM1364185; chebi:16551), C12H22O11, charge 0, SMILES OC[C@H]1O[C@H](O[C@H]2O[C@H](CO)[C@@H](O)[C@H](O)[C@H]2O)[C@H](O)[C@@H](O)[C@@H]1O
- phosphate (MNXM9; chebi:43474), HO4P, charge -2, SMILES [H]OP(=O)([O-])[O-]

The same reaction in each source database:
- BiGG TREP: D-Glucose 1-phosphate + D-Glucose = Phosphate + Trehalose
